Aminophenazone Predicted Metabolism Pathway (PW176503)

Organism: Homo sapiens
Category: Metabolic

Proteins:
Cytochrome P450 3A4 (CYP3A4, P08684)

Compounds and other labels in the diagram:
Aminophenazone; Liver

Description:
Metabolites of Aminophenazone are predicted with biotransformer.

References:
PMID 35536252